Exogenous Melatonin Application Enhances Pepper (Capsicum annuum L.) Fruit Quality via Activation of the Phenylpropanoid Metabolism
Exogenous Melatonin Application Enhances Pepper (Capsicum annuum L.) Fruit Quality via Activation of the Phenylpropanoid Metabolism. Feibiao Gao, et al. Foods. 2025 Apr;14(7). PMC11988627, F10

MT-mediated regulation of phenolic compounds synthesis pathways during pepper ripening

Possible Homo sapiens genes, matched automatically to the figure's text: PAM, LRIT1, SHCBP1, LYST, AANAT, ASMT
